Automatic matches of the figure's words to Homo sapiens gene names (unchecked): STIM2, ORAI1, ORAI2, ORAI3

Caption: A schematic representation of the functional domains of Stim and Orai proteins. a Stim proteins contain an EF-hand Ca2+ binding motif, a sterile-alpha-motif (SAM), glycosylation sites, 1 transmembrane domain (TM), a coiled-coil region, an ezrin–radixin–myosin-like domain (ERM), a serine/proline-rich region (SP), and a polylysine rich region (Lys). b Schematic representation of a functional STIM1 protein in the ER membrane. c Functional domains of Orai include four transmembrane domains (TM), with its N- and C-termini facing the cytoplasmic side. In addition, Orai1 includes a proline-rich domain in its N-terminus and a reported coiled-coil sequence in the C-terminus []. d Schematic representation of a subunit protein of Orai1 in the PM. The functional Orai1 protein channel might be an association of four subunits to form tetramers
Paper: New developments in the signaling mechanisms of the store-operated calcium entry pathway. Marie Potier, et al. Pflugers Arch. ;457(2):405-415. PMC2585609, F1
Pathway figure: A schematic representation of the functional domains of Stim and Orai proteins
